TNFSF12: pathway-derived functional interactions
Reactome functional interaction network. Organism: Homo sapiens.

- TNFSF12 acts on [activation] CASP3.
- TNFSF12 is acted on by [catalysis] ADRM1, PSMA1, PSMA2, PSMA3, PSMA4, PSMA5, PSMA6, PSMA7, PSMB1, PSMB2, PSMB3, PSMB4, PSMB5, PSMB6, PSMB7, PSMC1, PSMC2, PSMC3, PSMC4, PSMC5, PSMC6, PSMD1, PSMD11, PSMD12, PSMD13, PSMD14, PSMD2, PSMD3, PSMD6, PSMD7, PSMD8, SEM1.
- TNFSF12 is functionally linked, without direction, to [same complex, same reaction, shared input] BIRC2, BIRC3, CDK4, MAP3K14, TRAF2, TRAF3.
- TNFSF12 is functionally linked, without direction, to [same complex, shared input] CASP10, FADD, PLEKHG5, TNFRSF12A, TRADD.